sirt2 (ZFIN:ZDB-GENE-030131-1028)
Organism: Danio rerio
Type: Gene Ontology causal activity model

Annotated activities:
- sirt2 acts causally upstream of or within negative regulation of angiogenesis [PMID 24940000]
- sirt2 acts causally upstream of or within cilium assembly [PMID 24203696]